Reaction: methionine racemase
KEGG reaction R00655

Equation:
L-Methionine <=> D-Methionine

Compounds:
L-Methionine (C00073, C5H11NO2S)
D-Methionine (C00855, C5H11NO2S)

Substrate-product pairs:
L-Methionine / D-Methionine (RC00302)

Pathways:
D-Amino acid metabolism (map00470)
Metabolic pathways (map01100)

Enzymes:
methionine racemase (EC 5.1.1.2)

Cross-references:
RHEA: 12495
